Enzyme: homogentisate 1,2-dioxygenase
EC 1.13.11.5
Class: Oxidoreductases > Acting on single donors with incorporation of molecular oxygen (oxygenases) > With incorporation of two atoms of oxygen
Systematic name: homogentisate:oxygen 1,2-oxidoreductase (ring-opening)
Also called: homogentisicase; homogentisate oxygenase; homogentisate dioxygenase; homogentisate oxidase; homogentisic acid oxidase; homogentisic acid oxygenase; homogentisic oxygenase; homogentisate:oxygen 1,2-oxidoreductase (decyclizing)

[Reaction]
  homogentisate + O2 = 4-maleylacetoacetate

[Reactions in KEGG]
  Homogentisate + Oxygen <=> 4-Maleylacetoacetate (R02519)

[Substrates]
  homogentisate; O2

[Products]
  4-maleylacetoacetate

[Pathways]
  Tyrosine metabolism (map00350)
  Styrene degradation (map00643)
  Metabolic pathways (map01100)
  Microbial metabolism in diverse environments (map01120)

[Comment]
  Requires Fe2+.

[Orthologs]
  homogentisate 1,2-dioxygenase (HGD, hmgA, K00451): human HGD; Arabidopsis HGO

[History]
  EC 1.13.11.5 created 1961 as EC 1.99.2.5, transferred 1965 to EC 1.13.1.5, transferred 1972 to EC 1.13.11.5

[References]
  Adachi K et al. Purification and properties of homogentisate oxygenase from Pseudomonas fluorescens. Biochim Biophys Acta 118:88-97 (1966) PMID:5954067
  CRANDALL DI and HALIKIS DN. Homogentisic acid oxidase. I. Distribution in animal tissue and relation to tyrosine metabolism in rat kidney. J Biol Chem 208:629-38 (1954) PMID:13174573
  Hayaishi O. Direct oxygenation by O2, oxygenases. In: Boyer PD, Lardy H, Myrback K (eds). The Enzymes. 2nd ed. Vol. 8. New York: Academic Press; 1963. p. 353-371.
  KITA H et al. CRYSTALLIZATION AND SOME PROPERTIES OF 3,4-DIHYDROXYPHENYLACETATE-2,3-OXYGENASE. Biochem Biophys Res Commun 18:66-70 (1965) PMID:14265758
  KNOX WE and EDWARDS SW. Homogentisate oxidase of liver. J Biol Chem 216:479-87 (1955) PMID:13271328
  RAVDIN RG and CRANDALL DI. The enzymatic conversion of homogentisic acid to 4-fumarylacetoacetic acid. J Biol Chem 189:137-49 (1951) PMID:14832225
